Prkd1, protein kinase D1 (Rattus norvegicus)

Lipid-related gene in the LIPID MAPS Proteome Database (LMP012829). Gene ID 85421. UniProt Q9WTQ1.

Synonyms: Pkcm; Prkcm; nPKC-D1; nPKC-mu;
Alternate names: serine/threonine-protein kinase D1; protein kinase C mu type;
Map Location: 6q22
EC Number: 2.7.11.13
Summary: serine/threonine kinase; may play a role in the regulation of physiological events such as ion and protein secretion; may mediate cell proliferation or differentiation through participation in various signalling cascades [RGD, Feb 2006]
Catalytic Activity: ATP + a protein = ADP + a phosphoprotein.
Cofactor: Name=Mg(2+); Xref=ChEBI:CHEBI:18420; Evidence= ;
Enzyme Regulation: Activated by DAG and phorbol esters. Phorbol- ester/DAG-type domain 1 binds DAG with high affinity and appears to play the dominant role in mediating translocation to the cell membrane and trans-Golgi network. Phorbol-ester/DAG-type domain 2 binds phorbol ester with higher affinity. Autophosphorylation of Ser-748 and phosphorylation of Ser-744 by PKC relieves auto- inhibition by the PH domain. Phosphorylation on Tyr-469 by the SRC-ABL1 pathway in response to oxidative stress, is also required for activation. Activated by DAPK1 under oxidative stress (By similarity)
Function: Serine/threonine-protein kinase that converts transient diacylglycerol (DAG) signals into prolonged physiological effects downstream of PKC, and is involved in the regulation of MAPK8/JNK1 and Ras signaling, Golgi membrane integrity and trafficking, cell survival through NF-kappa-B activation, cell migration, cell differentiation by mediating HDAC7 nuclear export, cell proliferation via MAPK1/3 (ERK1/2) signaling, and plays a role in cardiac hypertrophy, VEGFA-induced angiogenesis, genotoxic-induced apoptosis and flagellin-stimulated inflammatory response. Phosphorylates the epidermal growth factor receptor (EGFR) on dual threonine residues, which leads to the suppression of epidermal growth factor (EGF)-induced MAPK8/JNK1 activation and subsequent JUN phosphorylation. Phosphorylates RIN1, inducing RIN1 binding to 14-3-3 proteins YWHAB, YWHAE and YWHAZ and increased competition with RAF1 for binding to GTP-bound form of Ras proteins (NRAS, HRAS and KRAS). Acts downstream of the heterotrimeric G-protein beta/gamma-subunit complex to maintain the structural integrity of the Golgi membranes, and is required for protein transport along the secretory pathway. In the trans-Golgi network (TGN), regulates the fission of transport vesicles that are on their way to the plasma membrane. May act by activating the lipid kinase phosphatidylinositol 4-kinase beta (PI4KB) at the TGN for the local synthesis of phosphorylated inositol lipids, which induces a sequential production of DAG, phosphatidic acid (PA) and lyso-PA (LPA) that are necessary for membrane fission and generation of specific transport carriers to the cell surface. Under oxidative stress, is phosphorylated at Tyr-469 via SRC-ABL1 and contributes to cell survival by activating IKK complex and subsequent nuclear translocation and activation of NFKB1. Involved in cell migration by regulating integrin alpha-5/beta-3 recycling and promoting its recruitment in newly forming focal adhesion. In osteoblast differentiation, mediates the bone morphogenic protein 2 (BMP2)- induced nuclear export of HDAC7, which results in the inhibition of HDAC7 transcriptional repression of RUNX2. In neurons, plays an important role in neuronal polarity by regulating the biogenesis of TGN-derived dendritic vesicles, and is involved in the maintenance of dendritic arborization and Golgi structure in hippocampal cells. May potentiate mitogenesis induced by the neuropeptide bombesin or vasopressin by mediating an increase in the duration of MAPK1/3 (ERK1/2) signaling, which leads to accumulation of immediate-early gene products including FOS that stimulate cell cycle progression. Plays an important role in the proliferative response induced by low calcium in keratinocytes, through sustained activation of MAPK1/3 (ERK1/2) pathway. Downstream of novel PKC signaling, plays a role in cardiac hypertrophy by phosphorylating HDAC5, which in turn triggers XPO1/CRM1-dependent nuclear export of HDAC5, MEF2A transcriptional activation and induction of downstream target genes that promote myocyte hypertrophy and pathological cardiac remodeling. Mediates cardiac troponin I (TNNI3) phosphorylation at the PKA sites, which results in reduced myofilament calcium sensitivity, and accelerated crossbridge cycling kinetics. The PRKD1-HDAC5 pathway is also involved in angiogenesis by mediating VEGFA-induced specific subset of gene expression, cell migration, and tube formation. In response to VEGFA, is necessary and required for HDAC7 phosphorylation which induces HDAC7 nuclear export and endothelial cell proliferation and migration. During apoptosis induced by cytarabine and other genotoxic agents, PRKD1 is cleaved by caspase-3 at Asp-378, resulting in activation of its kinase function and increased sensitivity of cells to the cytotoxic effects of genotoxic agents. In epithelial cells, is required for transducing flagellin-stimulated inflammatory responses by binding and phosphorylating TLR5, which contributes to MAPK14/p38 activation and production of inflammatory cytokines. May play a role in inflammatory response by mediating activation of NF-kappa- B. May be involved in pain transmission by directly modulating TRPV1 receptor. {ECO:0000269 PubMed:10412981, ECO:0000269 PubMed:15367659, ECO:0000269 PubMed:15514163, ECO:0000269 PubMed:18784310}.
Ptm: Phosphorylated at Ser-403 and Ser-407 by MAPK13 during regulation of insulin secretion in pancreatic beta cells. Phosphorylated by DAPK1. Phosphorylated by ABL at Tyr-469, which primes the kinase in response to oxidative stress, and promotes a second step activating phosphorylation at Ser-744/Ser-748 by PKRD (By similarity)
Similarity: Belongs to the protein kinase superfamily. CAMK Ser/Thr protein kinase family. PKD subfamily
Similarity: Contains 1 PH domain. {ECO:0000255 PROSITE- ProRule:PRU00145}.
Similarity: Contains 1 protein kinase domain
Similarity: Contains 2 phorbol-ester/DAG-type zinc fingers
Subcellular Location: Cytoplasm . Cell membrane {ECO:0000250}. Golgi apparatus, trans-Golgi network . Note=Translocation to the cell membrane is required for kinase activation
Subunit: Interacts (via N-terminus) with ADAP1/CENTA1. Interacts with MAPK13 and SRC (By similarity). Interacts with DAPK1 in an oxidative stress-regulated manner (By similarity)
KEGG pathways: Rap1 signaling pathway
Reactome pathways: Metabolism; Metabolism of lipids and lipoproteins; Sphingolipid de novo biosynthesis; Sphingolipid metabolism
GO function: ATP binding (IEA); metal ion binding (IEA); protein kinase C activity (IEA); protein serine/threonine kinase activity (IDA)
GO process: angiogenesis (IEA); apoptotic process (IEA); cellular response to oxidative stress (ISS); cellular response to vascular endothelial growth factor stimulus (ISS); Golgi organization (ISS); Golgi vesicle transport (ISS); inflammatory response (IEA); innate immune response (IEA); intracellular signal transduction (IDA); negative regulation of cell death (ISS); peptidyl-serine phosphorylation (IEA); positive regulation of angiogenesis (ISS); positive regulation of blood vessel endothelial cell migration (IEA); positive regulation of CREB transcription factor activity (IEA); positive regulation of endothelial cell chemotaxis by VEGF-activated vascular endothelial growth factor receptor signaling pathway (IEA); positive regulation of endothelial cell migration (ISS); positive regulation of endothelial cell proliferation (IEA); positive regulation of histone deacetylase activity (IEA); positive regulation of I-kappaB kinase/NF-kappaB signaling (ISS); positive regulation of neuron projection development (ISS); positive regulation of NF-kappaB transcription factor activity (ISS); positive regulation of osteoblast differentiation (ISS); positive regulation of peptidyl-serine phosphorylation (IEA); positive regulation of transcription from RNA polymerase II promoter (IEA); regulation of keratinocyte proliferation (ISS)
GO component: cell-cell junction (IEA); cell cortex (IEA); cytosol (ISS); nucleus (IEA); plasma membrane (ISS); trans-Golgi network (ISS)
Domains: Diacylglycerol/phorbol-ester binding; Pleckstrin homology domain; Pleckstrin homology-like domain; Protein kinase C-like, phorbol ester/diacylglycerol-binding domain; Protein kinase domain; Protein kinase, ATP binding site; Protein kinase-like domain; Protein_Kinase_C_mu-related; Serine/threonine-protein kinase, active site; Serine/threonine/dual specificity protein kinase, catalytic domain